sodium arsenite (part 14 of 23)
Mus musculus, Comparative Toxicogenomics Database, MeSH C017947

- [sodium arsenate co-treated with sodium arsenite co-treated with monomethylarsonic acid co-treated with Cacodylic Acid] results in decreased expression of SPRY4 mRNA (PMID 34876320)
- [sodium arsenate co-treated with sodium arsenite co-treated with monomethylarsonic acid co-treated with Cacodylic Acid] results in decreased expression of SPTSSB mRNA (PMID 34876320)
- [sodium arsenate co-treated with sodium arsenite co-treated with monomethylarsonic acid co-treated with Cacodylic Acid] results in increased expression of SQLE mRNA (PMID 34876320)
- Curcumin inhibits the reaction [sodium arsenite results in increased expression of SQSTM1 protein] (PMID 38141737)
- Estrogens promotes the reaction [sodium arsenite results in increased expression of SQSTM1 protein] (PMID 26631322)
- sodium arsenite results in increased expression of and results in increased degradation of SQSTM1 protein (PMID 26483381)
- sodium arsenite results in increased expression of and results in increased ubiquitination of SQSTM1 protein (PMID 28359760)
- SQSTM1 protein affects the reaction [sodium arsenite results in decreased expression of UGT2B37 mRNA] (PMID 33933676)
- SQSTM1 protein affects the reaction [sodium arsenite results in increased expression of USP2 mRNA] (PMID 33933676)
- [Palmitic Acid co-treated with sodium arsenite] results in decreased expression of SREBF1 mRNA (PMID 34968464)
- [sodium arsenate co-treated with sodium arsenite co-treated with monomethylarsonic acid co-treated with Cacodylic Acid] results in increased expression of SREBF2 mRNA (PMID 34876320)
- [sodium arsenate co-treated with sodium arsenite co-treated with monomethylarsonic acid co-treated with Cacodylic Acid] results in increased expression of SRPK3 mRNA (PMID 34876320)
- [Acetylcysteine affects the abundance of Reactive Oxygen Species] inhibits the reaction [sodium arsenite results in increased expression of SRXN1 mRNA] (PMID 22003191)
- [sodium arsenate co-treated with sodium arsenite co-treated with monomethylarsonic acid co-treated with Cacodylic Acid] results in increased expression of ST3GAL4 mRNA (PMID 34876320)
- [sodium arsenite results in increased abundance of Arsenic] which results in decreased expression of ST3GAL5 mRNA (PMID 32045263)
- [sodium arsenate co-treated with sodium arsenite co-treated with monomethylarsonic acid co-treated with Cacodylic Acid] results in increased expression of ST6GALNAC3 mRNA (PMID 34876320)
- [sodium arsenate co-treated with sodium arsenite co-treated with monomethylarsonic acid co-treated with Cacodylic Acid] results in increased expression of ST8SIA4 mRNA (PMID 34876320)
- [sodium arsenate co-treated with sodium arsenite co-treated with monomethylarsonic acid co-treated with Cacodylic Acid] results in increased expression of ST8SIA6 mRNA (PMID 34876320)
- [sodium arsenate co-treated with sodium arsenite co-treated with monomethylarsonic acid co-treated with Cacodylic Acid] results in increased expression of STAP1 mRNA (PMID 34876320)
- 2-(2-amino-3-methoxyphenyl)-4H-1-benzopyran-4-one inhibits the reaction [SB 203580 promotes the reaction [sodium arsenite results in increased expression of STAR mRNA]] (PMID 15713539)
- 8-Bromo Cyclic Adenosine Monophosphate promotes the reaction [sodium arsenite results in increased expression of STAR mRNA] (PMID 15713539)
- 8-Bromo Cyclic Adenosine Monophosphate promotes the reaction [sodium arsenite results in increased expression of STAR protein] (PMID 15713539)
- SB 203580 promotes the reaction [sodium arsenite results in increased expression of STAR mRNA] (PMID 15713539)
- SB 203580 promotes the reaction [sodium arsenite results in increased expression of STAR protein] (PMID 15713539)
- sodium arsenite promotes the reaction [8-Bromo Cyclic Adenosine Monophosphate results in increased expression of STAR mRNA] (PMID 15713539)
- sodium arsenite promotes the reaction [8-Bromo Cyclic Adenosine Monophosphate results in increased expression of STAR protein] (PMID 15713539)
- sodium arsenite results in increased expression of and results in increased stability of STAR mRNA (PMID 15713539)
- [Sulfur Dioxide co-treated with sodium arsenite] results in decreased expression of STAR mRNA (PMID 30195209)
- sodium arsenite inhibits the reaction [Lipopolysaccharides results in increased phosphorylation of STAT1 protein] (PMID 30726814)
- sodium arsenite inhibits the reaction [Poly I-C results in increased phosphorylation of STAT1 protein] (PMID 30726814)
- 2-(2-amino-3-methoxyphenyl)-4H-1-benzopyran-4-one promotes the reaction [sodium arsenite results in increased phosphorylation of STAT3 protein] (PMID 20008137)
- alpha-cyano-(3,4-dihydroxy)-N-benzylcinnamide inhibits the reaction [sodium arsenite results in increased phosphorylation of STAT3 protein] (PMID 20008137)
- Curcumin inhibits the reaction [[sodium arsenite results in increased abundance of Arsenic] which results in increased phosphorylation of STAT3 protein] (PMID 39750044)
- Estrogens inhibits the reaction [sodium arsenite results in increased phosphorylation of STAT3 protein] (PMID 26631322)
- Folic Acid inhibits the reaction [sodium arsenite results in increased phosphorylation of and affects the localization of STAT3 protein] (PMID 39720976)
- Melatonin inhibits the reaction [sodium arsenite results in increased phosphorylation of and results in increased localization of STAT3 protein] (PMID 39096306)
- Melatonin inhibits the reaction [sodium arsenite results in increased phosphorylation of STAT3 protein] (PMID 39096306)
- Resveratrol inhibits the reaction [sodium arsenite results in increased phosphorylation of STAT3 protein] (PMID 39096306)
- [sodium arsenite results in increased abundance of Arsenic] which results in increased phosphorylation of STAT3 protein (PMID 39750044)
- sodium arsenite results in increased phosphorylation of and affects the localization of STAT3 protein (PMID 39720976)
- sodium arsenite results in increased phosphorylation of and results in increased localization of STAT3 protein (PMID 39096306)
- STAT3 protein results in decreased susceptibility to sodium arsenite (PMID 23143138)
- [sodium arsenate co-treated with sodium arsenite co-treated with monomethylarsonic acid co-treated with Cacodylic Acid] results in increased expression of SUSD3 mRNA (PMID 34876320)
- [[sodium arsenite results in increased abundance of Arsenic] which co-treated with Benzo(a)pyrene] results in increased expression of SUV39H1 protein (PMID 32062438)
- GSK-2816126 promotes the reaction [sodium arsenite results in increased expression of SUZ12 mRNA] (PMID 35364107)
- [sodium arsenate co-treated with sodium arsenite co-treated with monomethylarsonic acid co-treated with Cacodylic Acid] results in increased expression of SYCP2 mRNA (PMID 34876320)
- [sodium arsenate co-treated with sodium arsenite co-treated with monomethylarsonic acid co-treated with Cacodylic Acid] results in increased expression of SYNA mRNA (PMID 34876320)
- [sodium arsenate co-treated with sodium arsenite co-treated with monomethylarsonic acid co-treated with Cacodylic Acid] results in decreased expression of SYT5 mRNA (PMID 34876320)
- [sodium arsenate co-treated with sodium arsenite co-treated with monomethylarsonic acid co-treated with Cacodylic Acid] results in increased expression of SYT8 mRNA (PMID 34876320)
- 7,7-diphenyl-2-(1-imino-2-(2-methoxyphenyl)ethyl)perhydroisoindol-4-one inhibits the reaction [sodium arsenite results in increased secretion of TAC1 protein] (PMID 17056641)
- Capsaicin inhibits the reaction [sodium arsenite results in increased secretion of TAC1 protein] (PMID 17056641)
- sodium arsenite results in increased expression of and results in increased secretion of TAC1 protein (PMID 17056641)
- sodium arsenite promotes the reaction [TARDBP protein binds to TIA1 protein] (PMID 19765185)
- sodium arsenite promotes the reaction [TARDBP protein binds to TIAL1 protein] (PMID 19765185)
- [sodium arsenate co-treated with sodium arsenite co-treated with monomethylarsonic acid co-treated with Cacodylic Acid] results in increased expression of TBC1D10C mRNA (PMID 34876320)
- Cyclosporine promotes the reaction [sodium arsenite results in increased expression of TBX21 mRNA] (PMID 38653026)
- [sodium arsenite results in increased abundance of Arsenic] which results in decreased expression of TBX21 mRNA (PMID 33148380)
- [sodium arsenite results in increased abundance of Arsenic] which results in increased expression of TBX21 mRNA (PMID 30889423)
- salvin inhibits the reaction [sodium arsenite results in increased expression of TBX3 mRNA] (PMID 35202923)
- [sodium arsenate co-treated with sodium arsenite co-treated with monomethylarsonic acid co-treated with Cacodylic Acid] results in increased expression of TBX3OS1 mRNA (PMID 34876320)
- [Folic Acid co-treated with sodium arsenite] results in increased methylation of TCF12 mRNA (PMID 22959928)
- [sodium arsenate co-treated with sodium arsenite co-treated with monomethylarsonic acid co-treated with Cacodylic Acid] results in increased expression of TCF23 mRNA (PMID 34876320)
- [sodium arsenate co-treated with sodium arsenite co-treated with monomethylarsonic acid co-treated with Cacodylic Acid] results in decreased expression of TCF24 mRNA (PMID 34876320)
- [sodium arsenate co-treated with sodium arsenite co-treated with monomethylarsonic acid co-treated with Cacodylic Acid] results in decreased expression of TCP10A mRNA (PMID 34876320)
- [sodium arsenate co-treated with sodium arsenite co-treated with monomethylarsonic acid co-treated with Cacodylic Acid] results in decreased expression of TENT5B mRNA (PMID 34876320)
- [sodium arsenate co-treated with sodium arsenite co-treated with monomethylarsonic acid co-treated with Cacodylic Acid] results in increased expression of TESPA1 mRNA (PMID 34876320)
- Ascorbic Acid inhibits the reaction [sodium arsenite results in decreased expression of TET2 protein] (PMID 38185084)
- [sodium arsenate co-treated with sodium arsenite co-treated with monomethylarsonic acid co-treated with Cacodylic Acid] results in decreased expression of TEX19.1 mRNA (PMID 34876320)
- Palmitic Acid promotes the reaction [sodium arsenite results in increased expression of TFAP2B mRNA] (PMID 34968464)
- sodium arsenite promotes the reaction [Palmitic Acid results in increased expression of TFAP2B mRNA] (PMID 34968464)
- Curcumin inhibits the reaction [sodium arsenite results in decreased expression of TFEB protein] (PMID 38141737)
- [Diethylstilbestrol co-treated with sodium arsenite] results in increased expression of TFF1 mRNA (PMID 16452187)
- [Diethylstilbestrol co-treated with sodium arsenite] results in increased expression of TFF1 protein (PMID 16452187)
- [sodium arsenite co-treated with Diethylstilbestrol] results in increased expression of TFF3 mRNA (PMID 19665456)
- Curcumin affects the reaction [sodium arsenite results in increased expression of TGFB1 mRNA] (PMID 34272803)
- [sodium arsenite results in increased abundance of Arsenic] which results in decreased expression of TGFB1 mRNA (PMID 33148380)
- sodium arsenite results in increased expression of and results in increased secretion of TGFB1 protein (PMID 37742376)
- YTHDF1 promotes the reaction [sodium arsenite results in increased expression of TGFB1 protein] (PMID 37742376)
- [sodium arsenate co-treated with sodium arsenite co-treated with monomethylarsonic acid co-treated with Cacodylic Acid] results in decreased expression of TGM7 mRNA (PMID 34876320)
- [sodium arsenate co-treated with sodium arsenite co-treated with monomethylarsonic acid co-treated with Cacodylic Acid] results in increased expression of THEMIS mRNA (PMID 34876320)
- betadex inhibits the reaction [sodium arsenite promotes the reaction [THY1 protein binds to THY1 protein]] (PMID 11035063)
- Dithiothreitol inhibits the reaction [sodium arsenite promotes the reaction [THY1 protein binds to THY1 protein]] (PMID 11035063)
- sodium arsenite promotes the reaction [THY1 protein binds to THY1 protein] (PMID 11035063)
- sodium arsenite promotes the reaction [TIA1 protein binds to and affects the localization of YBX1 protein] (PMID 24231679)
- [sodium arsenate co-treated with sodium arsenite co-treated with monomethylarsonic acid co-treated with Cacodylic Acid] results in decreased expression of TIFA mRNA (PMID 34876320)
- 2-methyl-2H-pyrazole-3-carboxylic acid (2-methyl-4-o-tolylazophenyl)amide promotes the reaction [sodium arsenite promotes the reaction [deoxynivalenol results in decreased expression of TJP1 mRNA]] (PMID 35381244)
- 6-formylindolo(3,2-b)carbazole inhibits the reaction [sodium arsenite promotes the reaction [deoxynivalenol results in decreased expression of TJP1 mRNA]] (PMID 35381244)
- 6-formylindolo(3,2-b)carbazole inhibits the reaction [sodium arsenite promotes the reaction [deoxynivalenol results in decreased expression of TJP1 protein]] (PMID 35381244)
- Curcumin inhibits the reaction [[sodium arsenite results in increased abundance of Arsenic] which results in decreased expression of TJP1 protein] (PMID 39750044)
- ferulic acid inhibits the reaction [[sodium arsenite results in increased abundance of Arsenic] which results in decreased expression of TJP1 protein] (PMID 38881217)
- sodium arsenite promotes the reaction [deoxynivalenol results in decreased expression of TJP1 mRNA] (PMID 35381244)
- sodium arsenite promotes the reaction [deoxynivalenol results in decreased expression of TJP1 protein] (PMID 35381244)
- [sodium arsenite results in increased abundance of Arsenic] which results in decreased expression of TJP1 protein (PMID 38881217, 39750044)
- Catechin inhibits the reaction [sodium arsenite results in increased expression of TLR4 protein] (PMID 39182636)
- [sodium arsenate co-treated with sodium arsenite co-treated with monomethylarsonic acid co-treated with Cacodylic Acid] results in decreased expression of TLR8 mRNA (PMID 34876320)
- [sodium arsenate co-treated with sodium arsenite co-treated with monomethylarsonic acid co-treated with Cacodylic Acid] results in increased expression of TLR9 mRNA (PMID 34876320)
- [sodium arsenate co-treated with sodium arsenite co-treated with monomethylarsonic acid co-treated with Cacodylic Acid] results in decreased expression of TM4SF20 mRNA (PMID 34876320)
- [sodium arsenate co-treated with sodium arsenite co-treated with monomethylarsonic acid co-treated with Cacodylic Acid] results in decreased expression of TMED6 mRNA (PMID 34876320)
- [sodium arsenate co-treated with sodium arsenite co-treated with monomethylarsonic acid co-treated with Cacodylic Acid] results in decreased expression of TMEM140 mRNA (PMID 34876320)
- [sodium arsenate co-treated with sodium arsenite co-treated with monomethylarsonic acid co-treated with Cacodylic Acid] results in increased expression of TMEM156 mRNA (PMID 34876320)
- [sodium arsenate co-treated with sodium arsenite co-treated with monomethylarsonic acid co-treated with Cacodylic Acid] results in increased expression of TMEM17 mRNA (PMID 34876320)
- [sodium arsenate co-treated with sodium arsenite co-treated with monomethylarsonic acid co-treated with Cacodylic Acid] results in increased expression of TMEM266 mRNA (PMID 34876320)
- [sodium arsenate co-treated with sodium arsenite co-treated with monomethylarsonic acid co-treated with Cacodylic Acid] results in increased expression of TMEM71 mRNA (PMID 34876320)
- [sodium arsenite results in increased abundance of Arsenic] which results in decreased secretion of TNC protein (PMID 37527016)
- 2-methyl-2H-pyrazole-3-carboxylic acid (2-methyl-4-o-tolylazophenyl)amide promotes the reaction [sodium arsenite promotes the reaction [deoxynivalenol results in increased expression of TNF mRNA]] (PMID 35381244)
- 6-formylindolo(3,2-b)carbazole inhibits the reaction [sodium arsenite promotes the reaction [deoxynivalenol results in increased expression of TNF mRNA]] (PMID 35381244)
- Betaine inhibits the reaction [sodium arsenite results in increased expression of TNF protein] (PMID 36087182)
- Catechin inhibits the reaction [sodium arsenite results in increased expression of TNF protein] (PMID 39182636)
- Chlorogenic Acid inhibits the reaction [sodium arsenite results in increased expression of TNF protein] (PMID 33242462)
- Curcumin inhibits the reaction [sodium arsenite affects the expression of TNF mRNA] (PMID 34272803)
- Cyclosporine promotes the reaction [sodium arsenite results in increased expression of TNF mRNA] (PMID 36557995)
- epigallocatechin gallate inhibits the reaction [sodium arsenite results in increased expression of TNF protein] (PMID 28365685)
- ferulic acid inhibits the reaction [sodium arsenite results in increased expression of TNF protein] (PMID 37393015)
- Folic Acid inhibits the reaction [sodium arsenite results in increased expression of TNF protein] (PMID 39720976)
- gingerol inhibits the reaction [sodium arsenite results in increased expression of TNF mRNA] (PMID 22285432)
- gingerol inhibits the reaction [sodium arsenite results in increased expression of TNF protein] (PMID 22285432)
- GSK-2816126 promotes the reaction [sodium arsenite results in increased expression of TNF mRNA] (PMID 35364107)
- GSK-2816126 promotes the reaction [sodium arsenite results in increased expression of TNF protein] (PMID 35364107)
- Gur inhibits the reaction [sodium arsenite results in increased expression of TNF protein] (PMID 19874834)
- Melatonin inhibits the reaction [sodium arsenite results in increased expression of TNF protein] (PMID 29763682, 39096306)
- Minocycline inhibits the reaction [[sodium arsenite results in increased abundance of Arsenic] which results in increased secretion of TNF protein] (PMID 35351628)
- Plant Extracts inhibits the reaction [[sodium arsenite results in increased abundance of Arsenic Trioxide] which results in increased expression of TNF protein] (PMID 32226249)
- Plant Extracts inhibits the reaction [sodium arsenite results in increased expression of TNF protein] (PMID 27723467)
- protocatechuic acid inhibits the reaction [sodium arsenite results in increased expression of TNF mRNA] (PMID 33497687)
- protocatechuic acid inhibits the reaction [sodium arsenite results in increased expression of TNF protein] (PMID 33497687)
- [sodium arsenite co-treated with Cadmium Chloride co-treated with lead nitrate co-treated with Mercuric Chloride co-treated with chromium trioxide co-treated with chromium trioxide co-treated with manganese chloride co-treated with ferric chloride] results in increased expression of TNF protein (PMID 39414706)
- sodium arsenite inhibits the reaction [Lipopolysaccharides results in increased expression of TNF mRNA] (PMID 16243048)
- sodium arsenite inhibits the reaction [Lipopolysaccharides results in increased secretion of TNF protein] (PMID 16243048)
- sodium arsenite inhibits the reaction [Poly I-C results in increased expression of TNF mRNA] (PMID 30726814)
- sodium arsenite promotes the reaction [deoxynivalenol results in increased expression of TNF mRNA] (PMID 35381244)
- [sodium arsenite results in increased abundance of Arsenic] inhibits the reaction [Lipopolysaccharides results in increased expression of TNF mRNA] (PMID 33049506)
- [sodium arsenite results in increased abundance of Arsenic] inhibits the reaction [Lipopolysaccharides results in increased secretion of TNF protein] (PMID 33049506)
- [[sodium arsenite results in increased abundance of Arsenic] which co-treated with Dietary Fats] results in increased expression of TNF protein (PMID 31238026)
- [sodium arsenite results in increased abundance of Arsenic] which results in increased expression of TNF mRNA (PMID 35777461)
- [sodium arsenite results in increased abundance of Arsenic] which results in increased expression of TNF protein (PMID 31238026, 32226249)
- [sodium arsenite results in increased abundance of Arsenic] which results in increased secretion of TNF protein (PMID 34952004, 35351628, 35777461)
- sodium arsenite results in increased expression of and results in increased secretion of TNF protein (PMID 35364107)
- Telmisartan inhibits the reaction [sodium arsenite results in increased expression of TNF protein] (PMID 22750630)
- zinc protoporphyrin inhibits the reaction [[sodium arsenite results in increased abundance of Arsenic] inhibits the reaction [Lipopolysaccharides results in increased expression of TNF mRNA]] (PMID 33049506)
- zinc protoporphyrin inhibits the reaction [[sodium arsenite results in increased abundance of Arsenic] inhibits the reaction [Lipopolysaccharides results in increased secretion of TNF protein]] (PMID 33049506)
- [sodium arsenate co-treated with sodium arsenite co-treated with monomethylarsonic acid co-treated with Cacodylic Acid] results in increased expression of TNFRSF13B mRNA (PMID 34876320)
- [sodium arsenate co-treated with sodium arsenite co-treated with monomethylarsonic acid co-treated with Cacodylic Acid] results in increased expression of TNFRSF13C mRNA (PMID 34876320)
- [sodium arsenate co-treated with sodium arsenite co-treated with monomethylarsonic acid co-treated with Cacodylic Acid] results in decreased expression of TNFRSF25 mRNA (PMID 34876320)
- [sodium arsenate co-treated with sodium arsenite co-treated with monomethylarsonic acid co-treated with Cacodylic Acid] results in increased expression of TNFSF11 mRNA (PMID 34876320)
- [sodium arsenate co-treated with sodium arsenite co-treated with monomethylarsonic acid co-treated with Cacodylic Acid] results in increased expression of TNFSF8 mRNA (PMID 34876320)
- [sodium arsenate co-treated with sodium arsenite co-treated with monomethylarsonic acid co-treated with Cacodylic Acid] results in increased expression of TNNI2 mRNA (PMID 34876320)
- [sodium arsenate co-treated with sodium arsenite co-treated with monomethylarsonic acid co-treated with Cacodylic Acid] results in increased expression of TNNT3 mRNA (PMID 34876320)
- [sodium arsenite results in increased abundance of Arsenic] which results in decreased expression of TOMM20 protein (PMID 32045263)
- Melatonin inhibits the reaction [sodium arsenite results in increased expression of and results in increased phosphorylation of TP53 protein] (PMID 39096306)
- sodium arsenite results in increased expression of and results in increased phosphorylation of TP53 protein (PMID 39096306)
- TRP73 protein affects the reaction [sodium arsenite results in increased expression of TP53INP1 mRNA] (PMID 20477944)
- [sodium arsenate co-treated with sodium arsenite co-treated with monomethylarsonic acid co-treated with Cacodylic Acid] results in decreased expression of TPPP mRNA (PMID 34876320)
- [sodium arsenate co-treated with sodium arsenite co-treated with monomethylarsonic acid co-treated with Cacodylic Acid] results in decreased expression of TRA2A mRNA (PMID 34876320)
- Melatonin inhibits the reaction [sodium arsenite results in increased expression of TRADD protein] (PMID 29763682)
- [sodium arsenate co-treated with sodium arsenite co-treated with monomethylarsonic acid co-treated with Cacodylic Acid] results in increased expression of TRAF1 mRNA (PMID 34876320)
- [sodium arsenate co-treated with sodium arsenite co-treated with monomethylarsonic acid co-treated with Cacodylic Acid] results in increased expression of TRAF3IP3 mRNA (PMID 34876320)
- [sodium arsenate co-treated with sodium arsenite co-treated with monomethylarsonic acid co-treated with Cacodylic Acid] results in increased expression of TRANK1 mRNA (PMID 34876320)
- [sodium arsenate co-treated with sodium arsenite co-treated with monomethylarsonic acid co-treated with Cacodylic Acid] results in decreased expression of TRAT1 mRNA (PMID 34876320)
- [sodium arsenate co-treated with sodium arsenite co-treated with monomethylarsonic acid co-treated with Cacodylic Acid] results in increased expression of TRBC1 mRNA (PMID 34876320)
- Minocycline inhibits the reaction [[sodium arsenite results in increased abundance of Arsenic] which results in increased expression of TREM2 mRNA] (PMID 35351628)
- [sodium arsenite results in increased abundance of Arsenic] which results in increased expression of TREM2 mRNA (PMID 35351628, 35777461)
- [sodium arsenate co-treated with sodium arsenite co-treated with monomethylarsonic acid co-treated with Cacodylic Acid] results in increased expression of TRIM30B mRNA (PMID 34876320)
- [sodium arsenate co-treated with sodium arsenite co-treated with monomethylarsonic acid co-treated with Cacodylic Acid] results in decreased expression of TRIM6 mRNA (PMID 34876320)
- [sodium arsenate co-treated with sodium arsenite co-treated with monomethylarsonic acid co-treated with Cacodylic Acid] results in decreased expression of TRMT112-PS1 mRNA (PMID 34876320)
- Acetylcysteine inhibits the reaction [sodium arsenite results in increased expression of TRP53 protein] (PMID 18996350)
- CEP-11004 promotes the reaction [TRP53 gene mutant form results in decreased susceptibility to sodium arsenite] (PMID 16166651)
- [dibenzo(a,l)pyrene co-treated with sodium arsenite] results in increased expression of TRP53 protein (PMID 20353797)
- Folic Acid inhibits the reaction [sodium arsenite results in increased phosphorylation of and affects the localization of TRP53 protein] (PMID 39720976)
- Plant Extracts inhibits the reaction [sodium arsenite affects the localization of TRP53 protein] (PMID 27723467)
- Plant Extracts inhibits the reaction [sodium arsenite results in increased expression of TRP53 protein] (PMID 27723467)
- Plant Extracts inhibits the reaction [sodium arsenite results in increased expression of TRP53 protein modified form] (PMID 27723467)
- pyrazolanthrone promotes the reaction [TRP53 gene mutant form results in decreased susceptibility to sodium arsenite] (PMID 16166651)
- [sodium arsenite results in increased abundance of Arsenic] promotes the reaction [[Sodium Fluoride results in increased abundance of Fluorides] which results in increased expression of TRP53 mRNA] (PMID 35714946)
- [sodium arsenite results in increased abundance of Arsenic] which results in increased expression of TRP53 mRNA (PMID 35714946)
- sodium arsenite results in increased expression of and results in increased phosphorylation of TRP53 protein (PMID 16166651, 25787150)
- sodium arsenite results in increased phosphorylation of and affects the localization of TRP53 protein (PMID 39720976)
- [Sodium Fluoride results in increased abundance of Fluorides] promotes the reaction [[sodium arsenite results in increased abundance of Arsenic] which results in increased expression of TRP53 mRNA] (PMID 35714946)
- TRP53 gene mutant form results in decreased susceptibility to sodium arsenite (PMID 16166651)
- TRP53 protein affects the susceptibility to sodium arsenite (PMID 20477944)
- TRP73 protein affects the susceptibility to sodium arsenite (PMID 20477944)
- [sodium arsenate co-treated with sodium arsenite co-treated with monomethylarsonic acid co-treated with Cacodylic Acid] results in increased expression of TRPC3 mRNA (PMID 34876320)
- Taurodeoxycholic Acid inhibits the reaction [sodium arsenite results in decreased expression of TRPM6 mRNA] (PMID 39232337)
- [sodium arsenate co-treated with sodium arsenite co-treated with monomethylarsonic acid co-treated with Cacodylic Acid] results in increased expression of TRPV3 mRNA (PMID 34876320)
- [sodium arsenate co-treated with sodium arsenite co-treated with monomethylarsonic acid co-treated with Cacodylic Acid] results in increased expression of TRPV6 mRNA (PMID 34876320)
- Taurodeoxycholic Acid inhibits the reaction [sodium arsenite results in increased expression of TSKU mRNA] (PMID 39232337)
- [sodium arsenate co-treated with sodium arsenite co-treated with monomethylarsonic acid co-treated with Cacodylic Acid] results in increased expression of TSPAN32 mRNA (PMID 34876320)
- [Folic Acid co-treated with sodium arsenite] results in decreased methylation of TSSC4 mRNA (PMID 22959928)
- [sodium arsenate co-treated with sodium arsenite co-treated with monomethylarsonic acid co-treated with Cacodylic Acid] results in decreased expression of TTC41 mRNA (PMID 34876320)
- [sodium arsenate co-treated with sodium arsenite co-treated with monomethylarsonic acid co-treated with Cacodylic Acid] results in decreased expression of TTLL2 mRNA (PMID 34876320)
- [sodium arsenate co-treated with sodium arsenite co-treated with monomethylarsonic acid co-treated with Cacodylic Acid] results in decreased expression of TTLL3 mRNA (PMID 34876320)
- [sodium arsenate co-treated with sodium arsenite co-treated with monomethylarsonic acid co-treated with Cacodylic Acid] results in increased expression of TTLL9 mRNA (PMID 34876320)
- [sodium arsenate co-treated with sodium arsenite co-treated with monomethylarsonic acid co-treated with Cacodylic Acid] results in increased expression of TTYH3 mRNA (PMID 34876320)
- Melatonin inhibits the reaction [sodium arsenite results in increased expression of TWIST1 protein] (PMID 39096306)
- Resveratrol inhibits the reaction [sodium arsenite results in increased expression of TWIST1 protein] (PMID 39096306)
